Propanoate metabolism ( Propanoate metabolism )

Organism: Homo sapiens
Source: INOH (Pathway Commons 12) MI0036654

Child pathways:
- Propanoyl-CoA + Acceptor = Propenoyl-CoA + Reduced acceptor ( Propanoate metabolism ) (followed by: )
- NAD+ + CoA + (S)-Methyl-malonate semialdehyde => NADH + Propanoyl-CoA + CO2 ( Propanoate metabolism ) (followed by: )
- (R)-Methyl-malonyl-CoA = Succinyl-CoA ( Propanoate metabolism )
- (R)-Methyl-malonyl-CoA = (S)-Methyl-malonyl-CoA ( Propanoate metabolism )
- NAD+ + 2-Hydroxy-butanoic acid = NADH + 2-Oxo-butanoic acid ( Propanoate metabolism )
- NAD+ + 2-Propyn-1-al + H2O = NADH + Propiolic acid ( Propanoate metabolism )
- 3-Hydroxy-propanoyl-CoA = Propenoyl-CoA + H2O ( Propanoate metabolism )

Steps in order:

Step 1: Ligation
Reaction: ATP + Propanoic acid + CoA -> AMP + Propanoyl-CoA + Pyrophosphate
Takes place in: cell
Enzyme or catalyst: ACAS2 (ACSS2)
Where:
  CoA = coenzyme A
  Propanoyl-CoA = propionyl-CoA
Followed by: step 2

Step 2: Ligation
Reaction: H2O + Propanoyl-CoA + ATP + CO2 -> (S)-Methyl-malonyl-CoA + Orthophosphate + ADP
Takes place in: cell
Enzyme or catalyst: PCCB | PCCA

Participating genes (sub-pathways included) (22): ACAD11, ACADM, ACSS2, ALDH1A1, ALDH1A2, ALDH1B1, ALDH2, ALDH3A2, ALDH6A1, ALDH7A1, ALDH9A1, ECHS1, EHHADH, HADHA, LDHA, LDHAL6B, LDHB, LDHC, MCEE, MMUT, PCCA, PCCB